Organism: Mus musculus

Receptors in cell-cell communication lists:
Cd28 (T-cell-specific surface glycoprotein CD28): listed by CellChatDB v2, ConnectomeDB2025, LIANA mouse consensus, NicheNet v1, OmniPath ligrecextra; [this ligand] signalling; cell-cell contact; inferred from the human pair; stimulation; PMID 23954143, 17953528, 7545666, 21530327, 1847722, 2164219, 15610849, 21982860, 22437870, 21487479, 7964482
Cd274 (Programmed cell death 1 ligand 1): listed by Baccin 2020, CellChatDB v2, ConnectomeDB2025, NicheNet v1; [this ligand] signalling; cell-cell contact; membrane ligand; curators' verdict: correct; PMID 17629517, 18585785, 37036990, 24819296
Ctla4 (Cytotoxic T-lymphocyte protein 4): listed by CellChatDB v2, ConnectomeDB2025, LIANA mouse consensus, NicheNet v1; [this ligand] signalling; cell-cell contact; inferred from the human pair; PMID 23954143, 17953528
Ngfr (Tumor necrosis factor receptor superfamily member 16): listed by NicheNet v1; predicted
Q6GTR6: listed by OmniPath ligrecextra; stimulation; PMID 17953528, 11279502, 21422170, 21530327, 17145710, 23954143, 20587542, 7545666, 21982860, 15610849, 31757674, 22437870, 10583602, 11279501

Ligand: Cd80
Protein name: T-lymphocyte activation antigen CD80